# FCRL6
Type: protein
Organism: Homo sapiens
Identifier: Q6DN72
Protein name: Fc receptor-like protein 6

Curated causal relations that act on it:
1. SPI1 (Transcription factor PU.1) increases the expression of FCRL6 by transcriptional regulation (indirect).
  Evidence (PMID 12695521): Microphthalmia transcription factor and PU.1 synergistically induce the leukocyte receptor osteoclast-associated receptor gene expression.